Causal activity model. Organism: Danio rerio.

1. activity of wnt5b [PMID 32620775]
   is causally upstream of or within intracellular sphingolipid homeostasis [PMID 32620775]
2. activity of wnt5b [PMID 32620775]
   is causally upstream of or within positive regulation of serine C-palmitoyltransferase activity [PMID 32620775]
3. activity of sptlc1 [PMID 32620775]
   is causally upstream of or within establishment of mitotic spindle orientation [PMID 32620775]

Gene products: sptlc1, wnt5b

Model: ZDB-PUB-200706-2